Type: protein
Organism: Homo sapiens

Curated causal relations that act on it:
1. serotonin (small molecule) up-regulates the activity of [this protein] by chemical activation.
  Evidence (PMID 25601315; Homo sapiens, neuron): Serotonin or 5-hydroxytryptamine (5-HT) remains one of the most widely studied chemical messengers. Serotonin produces a myriad of physiological effects in humans, mediated through 14 distinct receptor subtypes, of which 13 are G protein coupled receptors (GPCRs), and one ligand-gated cation channel

Regulated entity: HTR3D
Identifier: Q70Z44
Protein name: 5-hydroxytryptamine receptor 3D